Regulon: Cg1143 regulon
Organism: Corynebacterium amycolatum SK46
Source: RegPrecise 3
Regulator type: Transcription factor
Size: 3 genes in 2 operons
Method: comparative genomics reconstruction; positions are relative to the first gene's start codon
Regulator family: GntR/Others
Regulator locus tag: CORAM0001_0543
Regulog: Cg1143 - Corynebacteriaceae

Regulated operons:
- COG1914-COG1540. Site: ACATTGTTCAACAATCT at -91 (score 6.3). Genes: COG1914 (CORAM0001_0544): Mn2+ and Fe2+ transporters of the NRAMP family; COG1540 (CORAM0001_0545): Uncharacterized proteins, homologs of lactam utilization protein B.
- Cg1143. Site: AGATTGTTGAACAATGT at -74 (score 6.3). Genes: Cg1143 (CORAM0001_0543): Transcriptional regulator, GntR family.
